FGF22 (Homo sapiens): relations recorded in Comparative Toxicogenomics Database

FGF22 is affected by Licochalcone B [PMID 33647349]; Nor-9-carboxy-delta9-THC [PMID 30521419]; aristolochic acid A [PMID 33212167]; benzo[a]pyrene [PMID 27901495]; butanal [PMID 26079696]; diazinon [PMID 22964155]; letrozole [PMID 21851939]; malathion [PMID 37047231]; valproic acid [PMID 29154799].